Pathway: L-arabinose degradation via L-ribulose
Organism: Escherichia coli O1:K1 / APEC

Class: Carbohydrate degradation

Sub-pathway: D-xylulose 5-phosphate from L-arabinose (bacterial route)
Step 1 of 3: L-arabinose isomerase, gene araA (Ecok1_00550), UniProt A1A7A9, EC 5.3.1.4
  beta-L-arabinopyranose = L-ribulose [RHEA:14821]
  Cofactors: Mn(2+)
  Function: Catalyzes the conversion of L-arabinose to L-ribulose.
  Evidence for the pathway: by sequence model
Step 2 of 3: Ribulokinase, gene araB (Ecok1_00560), UniProt A1A7B0, EC 2.7.1.16
  D-ribulose + ATP = D-ribulose 5-phosphate + ADP + H(+) [RHEA:17601]
  L-ribulose + ATP = L-ribulose 5-phosphate + ADP + H(+) [RHEA:22072]
  Evidence for the pathway: by sequence model
